MNXR105934: Amino Acid-Polyamine-Organocation (APC)

Reaction: L-isoleucine (MNXM728337) [side 1] + L-arginine (MNXM739527) [side 2] = L-isoleucine (MNXM728337) [side 2] + L-arginine (MNXM739527) [side 1]
Mass and charge balanced. Transport between compartments.
Compounds:
- L-isoleucine (MNXM728337; chebi:58045), C6H13NO2, charge 0, SMILES CC[C@H](C)[C@H]([NH3+])C(=O)[O-]
- L-arginine (MNXM739527; chebi:32682), C6H15N4O2, charge 1, SMILES NC(=[NH2+])NCCC[C@H]([NH3+])C(=O)[O-]
EC numbers: 2.A.3.8.15

The same reaction in each source database:
- BiGG r2023 (Amino Acid-Polyamine-Organocation (APC)): L-Arginine [cytosol] + L-Isoleucine [extracellular] = L-Isoleucine [cytosol] + L-Arginine [extracellular]
- VMH r2023: L-arginine [extracellular] + L-isoleucine [cytosol] => L-arginine [cytosol] + L-isoleucine [extracellular]
